Candidate Homo sapiens genes, from OCR of the figure and alias matching: TNF, IL1B, TYK2, JAK1, PTPN2, USP18, CTSH, IRF4, IRF6, IRF5, IRF3, IRF7, STAT1, BACH2, GLIS3

Caption: Following infection, replicating coxsackievirus subtype B (CVB) produce cytosolic double-stranded RNA (dsRNA), a nonphysiological form of mRNA recognized by the cytoplasmic receptor MDA5. Binding of MDA5 to the dsRNA activates the transcription factors NF-κB, IRFs and STATs, triggering production of type I interferons and chemokines, thus contributing to local inflammation (insulitis). Type I interferons (IFN-α and IFN-β), type II interferon (IFN-γ) and the cytokines TNF and IL-1β contribute to β-cell destruction among genetically susceptible individuals. Type I interferons bound to the IFN-α/β receptor (IFNAR) signal via TYK2 and JAK1 and induce activation of STATs and expression of interferon-stimulated genes (ISGs) with antiviral properties. Proinflammatory cytokines promote the activation of JNK1, which induces the intrinsic (mitochondrial) apoptotic pathway through the proapoptotic protein BIM and its phosphorylated form (P-BIM). PTPN2 modulates β-cell death induced by interferons by regulating activation of P-BIM via JNK1. BIM and/or JNK1 are downregulated by BACH2, GLIS3 and CTSH. PTPN2 also functions as a negative regulator of the STAT signalling pathway, whereas USP18 exerts negative feedback on interferon-induced STAT signalling and mitochondrial apoptotic pathways in β cells. Candidate-gene regulated factors implicated in type 1 diabetes mellitus are framed in red and the consequences of their modulated expression and/or activity on biological function or type 1 diabetes mellitus risk indicated. Kinases and phosphatases are indicated by green ovals and transcription factors by grey ovals.
Paper: Viral infections in type 1 diabetes mellitus — why the β cells?. Anne Op de Beeck, et al. Nat Rev Endocrinol. ;12(5):263-273. PMC5348720, F1
Pathway figure: Viral infections in type 1 diabetes mellitus — why the B cells?
